PTPLAD1: innate immunity interactions
Curated in InnateDB. Organism: Homo sapiens.

BMI1 interacts with PTPLAD1 (physical association). coimmunoprecipitation, epithelial cell, prostate gland, PMID 24457600; affinity chromatography technology, PMID 24457600